Organism: Homo sapiens

Regulation collected from pathway and interaction resources:
WNT11 (Protein Wnt-11) acts on [this gene product] [Cellinker; PMID 18606138]
WNT3A (Protein Wnt-3a) acts on [this gene product] [Cellinker; PMID 18606138]
WNT5A (Protein Wnt-5a) acts on [this gene product] [Cellinker; PMID 18606138]
AR (Androgen receptor) regulates transcription of [this gene product] [HTRIdb; PMID 20610535]
hsa-let-7b-5p targets the mRNA of [this gene product] [miRTarBase; PMID 25510669, 34950211]

Intercellular roles and location: ecm, intracellular, secreted

Target: CTHRC1
Identifier: Q96CG8
Protein name: Collagen triple helix repeat-containing protein 1